Data on one enzyme class from the literature (BRENDA)
Natural substrates and products in Rubrivivax gelatinosus: [citrate (pro-3S)-lyase](acetyl form) + H2O -> [citrate (pro-3S)-lyase](thiol form) + acetate [Giffhorn 1975, Giffhorn 1981]; [citrate (pro-3S)-lyase](acetyl form) + H2O -> [citrate (pro-3S)-lyase](thiol form) + acetate (regulates the activity of citrate layse by covalent modification) [Giffhorn 1980]
Substrates and products in Rubrivivax gelatinosus: acetyl-CoA, acetoacetyl-CoA, S-acetyl-N-acetylcyseamine and purified citrate lyases from Enterobacter aerogenes and Streptococcus diacetilactis are no substrates, reaction with butyryl-S-citrate lyase, propionyl-S-citrate lyaseand acetyl-S-citrate lyase only slightly faster than spontaneous hydrolysis [Giffhorn 1975]; [citrate (pro-3S)-lyase](acetyl form) + H2O -> [citrate (pro-3S)-lyase](thiol form) + acetate [Giffhorn 1980]
Activators (+) in Rubrivivax gelatinosus: citrate (induced by) [Giffhorn 1975]
Inhibitors (-) in Rubrivivax gelatinosus: EDTA (0.01 M, 40% inhibition) [Giffhorn 1975]; L-arginine (0.01 M, 47% inhibition) [Giffhorn 1975]; L-aspartate [Giffhorn 1975]; L-glutamate [Giffhorn 1975]; D-glutamate, 2-oxoglutarate, L-alpha-hydroxyglutarate and L-proline are less effective inhibitors, iodoacetate, iodoacetamide or N-ethylmaleimide does not interfere with deacetylase activity [Giffhorn 1975]; alpha-glutamyl-glutamate (10 mM, 70% inhibition) [Giffhorn 1980]; D-glutamate (10 mM, 54% inhibition) [Giffhorn 1980]; gamma-glutamyl-glutamate (10 mM, 70% inhibition) [Giffhorn 1980]; L-aspartate (10 mM, 60% inhibition) [Giffhorn 1980]; L-glutamate (linear mixed type of inhibition) [Giffhorn 1980]
Ki in Rubrivivax gelatinosus: 0.12 mM for L-glutamate (pH 7.5, 30°C) [Giffhorn 1980]
KM in Rubrivivax gelatinosus: 0.0001 mM for [citrate (pro-3S)-lyase](acetyl form) (pH 7.2, 30°C) [Giffhorn 1975]
Specific activity in Rubrivivax gelatinosus: specific activity 1000 U/mg [Giffhorn 1980]; specific activity 15.00 U/mg [Giffhorn 1980]
Subunits in Rubrivivax gelatinosus: dimer (2 * 7300, SDS-PAGE) [Giffhorn 1980]
Molecular weight in Rubrivivax gelatinosus: 7300 Da (2 * 7300, SDS-PAGE) [Giffhorn 1980]; 14300 Da (gel filtration) [Giffhorn 1980]
pH optimum in Rubrivivax gelatinosus: 8.1 [Giffhorn 1975]
pH stability in Rubrivivax gelatinosus: 7.2-8.1 (because of the instability of the substrate acetyl-S-citrate lyase at acidic and alkaline pH-values, all assays are carried out at pH 7.2, where the spontanous hydrolysis of the substrate is negligible and the enzyme shows 70% of the activity at pH 8.1) [Giffhorn 1975]
Thermal stability in Rubrivivax gelatinosus: 50 °C (half-life 20 min, effectively protected against heat inactivation by 100 mM L-glutamate, half-life 30 min) [Giffhorn 1980]
Stability in Rubrivivax gelatinosus: loses activity upon repeated freezing and thawing [Giffhorn 1980]
Storage in Rubrivivax gelatinosus: -15°C, purified enzyme stable for at least 6 months [Giffhorn 1975]; -20°C, partly purified enzyme retains full activity for at least 1 year [Giffhorn 1980]; -20°C, purified enzyme loses 20% of activity within 1 year during storage [Giffhorn 1980]
Natural substrates and products in Rhodopseudomonas palustris: [citrate (pro-3S)-lyase](acetyl form) + H2O -> [citrate (pro-3S)-lyase](thiol form) + acetate [Giffhorn 1981]
Substrates and products in Rhodopseudomonas palustris: purified citrate lyases from Enterobacter aerogenes, Streptococcus diacetilactis and Clostridium sphenoides are no substrates [Giffhorn 1981]
Inhibitors (-) in Rhodopseudomonas palustris: antibodies against the large subunit of citrate lyase inhibits the deacetylase, antibodies against the middle and small subunits does not [Giffhorn 1981]
Purification in Rhodopseudomonas palustris: partially [Giffhorn 1981]

Enzyme: EC 3.1.2.16: citrate-lyase deacetylase.
MetaCyc pathways: citrate lyase activation
Protein in Rubrivivax gelatinosus: DSM 149 [Giffhorn 1975, Giffhorn 1980, Giffhorn 1981]
Names used in Rubrivivax gelatinosus: acetyl-S-(acyl-carrier protein) enzyme thioester hydrolase (acetate) [Giffhorn 1980, Giffhorn 1981]
Protein in Rhodopseudomonas palustris: studied in [Giffhorn 1981]
Names used in Rhodopseudomonas palustris: acetyl-S-(acyl-carrier protein) enzyme thioester hydrolase (acetate) [Giffhorn 1981]
Protein in no activity in Enterobacter aerogenes / no activity in Streptococcus diacetilactis: studied in [Giffhorn 1975, Giffhorn 1980]
Protein in no activity in Escherichia coli: studied in [Giffhorn 1980]
Protein in no activity in Clostridium sphenoides: studied in [Giffhorn 1981]

References:
[Giffhorn 1975] Giffhorn, F.; Gottschalk, G. Inactivation of citrate lyase from Rhodopseudomonas gelatinosa by a specific deacetylase and inhibition of this inactivation by L-(+)-glutamate (1975), J. Bacteriol., 124, 1052-1061.
[Giffhorn 1980] Giffhorn, F.; Rode, H.; Kuhn, A.; Gottschalk, G. Citrate lyase deacetylase of Rhodopseudomonas gelatinosa. Isolation of the enzyme and studies on the inhibition by L-glutamate (1980), Eur. J. Biochem., 111, 461-471.
[Giffhorn 1981] Giffhorn, F.; Zimmermann, T.; Kuhn, A. Substrate specificity of citrate lyase deacetylase of Rhodopseudomonas gelatinosa and Rhodopseudomonas palustris (1981), J. Bacteriol., 147, 463-470.